EC 4.2.3.106: (E)-beta-ocimene synthase (BRENDA)
Reaction: geranyl diphosphate = (E)-beta-ocimene + diphosphate
Class: Lyases > Carbon-oxygen lyases > Acting on phosphates
Synonyms: ama0a23, AtTPS03, beta-ocimene synthase, EbetaOS, EBOS, LjEbetaOS, MtEBOS, MTSL4, myrcene/(E)-beta-ocimene synthase, TPS03, TPS10, TPS3, TPS4
MetaCyc pathways: monoterpene biosynthesis

Protein:
- 0e23 (Q84NC8) (0e23 (Q84NC8): memeber of TPSg group of terpene synthases; 0e23 (Q84NC8): deduced protein does not contain the RRx8W motif; member of a subfamily of the terpene synthase family designated the Tps-g group, which lacks the RRx8W motif); Antirrhinum majus [Dudareva 2003]
- A0A1B0WVE7; Jasminum sambac [Bera 2017]
- CitMTSL4 (Q5CD81); Citrus unshiu, Citrus unshiu Marc [Shimada 2005]
- EBOS (Q672F7) (EBOS (Q672F7): deduced protein contains a modification of the conserved RRx8W motif of plant monoterpene synthases. The N-terminal sequence indicates the presence of a plastid transit peptide); Lotus japonicus [Arimura 2004]
- OS (B1P189); Phaseolus lunatus [Muroi 2011]
- OS (W6A3F2) (i.e. Erythranthe lewisii, southern race distributed in the Sierra Nevada); Erythranthe lewisii [Peng 2017]
- TPS03 (A4FVP2) (isoform TPS03); Arabidopsis thaliana [Huang 2010]
- TPS03 (A4FVP2) (member of TPSb group of angiosperm monoterpene and hemiterpene synthases); Arabidopsis thaliana [Faeldt 2003]
- TPS1 (G0Y7D1); Litsea cubeba [Chang 2011]
- TPS10 (Q9ZUH4) (TPS10 (Q9ZUH4): member oft the TPSb subfamily of angiosperm monoterpene synthases; TPS10 (Q9ZUH4): the tandem arginine motif RRX8W is conserved in the deduced protein of TPS10; bifunctional myrcene/(E)-beta-ocimene synthase); Arabidopsis thaliana [Bohlmann 2000]
- TPS4 (Q5UB07); Medicago truncatula [Navia-Gine 2009b]
- TPS4 (Q5UB07) (member of the Tps-b subfamily containing a RRx8W motif); Medicago truncatula [Navia-Gine 2009a]
- TPS6FN (A0A1V0QSH1) (var. Finola); Cannabis sativa [Booth 2017]

Reaction and mechanism:
- geranyl diphosphate = (E)-beta-ocimene + diphosphate (protein does not contain the RRx8W motif,suggesting that the reaction mechanism does not proceed via an RR-dependent isomerization of geranyl diphosphate to 3S-linalyl diphosphate); Antirrhinum majus [Dudareva 2003]

Natural substrates and products:
- in vivo emission of E-beta-ocimene from flowers is very low, but southern race Mimulus lewisii flowers emit significantly more E-beta-ocimene than northern race flowers; Erythranthe lewisii [Peng 2017]
- geranyl diphosphate -> (E)-beta-ocimene + diphosphate; Erythranthe lewisii, Jasminum sambac, Cannabis sativa [Peng 2017, Bera 2017, Booth 2017]

Substrates and products:
- GC-MS analysis of floral volatiles and enzyme reaction product; Jasminum sambac [Bera 2017]
- GC-MS product analysis; Erythranthe lewisii [Peng 2017]
- enzyme shows both (E)-beta-ocimene and (E,E)-alpha-farnesene synthase activities; Arabidopsis thaliana [Huang 2010]
- no substrate: farnesyl diphosphate; Medicago truncatula [Navia-Gine 2009a]
- no substrate: farnesyl diphosphate and geranylgeranyl diphosphate; Citrus unshiu, Citrus unshiu Marc [Shimada 2005]
- no substrates: farnesyl diphosphate or geranylgeranyl diphosphate.; Lotus japonicus [Arimura 2004]
- the enzyme shows no activity with farnesyl diphosphate. Reaction products are identified by GC-MS analysis; Cannabis sativa [Booth 2017]
- (2E,6E)-farnesyl diphosphate -> (E)-beta-ocimene + diphosphate; Arabidopsis thaliana [Huang 2010]
- geranyl diphosphate -> (E)-beta-ocimene + diphosphate; Arabidopsis thaliana [Huang 2010]
- geranyl diphosphate -> (E)-beta-ocimene + diphosphate (product formation does not proceed via an RR-dependent isomerization of geranyl diphosphate to 3S-linalyl diphosphate; product: 97% (E)-beta-ocimene plus minor amounts of (Z)-beta-ocimene and myrcene); Antirrhinum majus [Dudareva 2003]
- geranyl diphosphate -> (E)-beta-ocimene + diphosphate (product: 94% (E)-beta-ocimene plus 4% (Z)-beta-ocimene and 2% myrcene); Arabidopsis thaliana [Faeldt 2003]
- geranyl diphosphate -> (E)-beta-ocimene + diphosphate (product: 97.2% (E)-beta-ocimene); Citrus unshiu, Citrus unshiu Marc [Shimada 2005]
- geranyl diphosphate -> (E)-beta-ocimene + diphosphate (product: 97.5% of (E)-beta-ocimene plus 2% (Z)-beta-ocimene and 0.5% myrcene); Medicago truncatula [Navia-Gine 2009b]
- geranyl diphosphate -> (E)-beta-ocimene + diphosphate (product: 98% (E)-beta-ocimene plus 2% (Z)-beta-ocimene); Lotus japonicus [Arimura 2004]
- geranyl diphosphate -> (E)-beta-ocimene + diphosphate (product: main products are 56% beta-myrcene and 20% (E)-beta-ocimene plus minor amounts of (-)-limonene, (+)-limnonene, 2-carene and tricyclene); Arabidopsis thaliana [Bohlmann 2000]
- geranyl diphosphate -> (E)-beta-ocimene + diphosphate (product: products are 97% (E)-beta-ocimene plus 2% (Z)-beta-ocimene and 1% myrcene); Antirrhinum majus [Dudareva 2003]
- geranyl diphosphate -> (E)-beta-ocimene + diphosphate (product: products are 97.5% (E)-beta-ocimene plus 2% (Z)-beta-ocimene and 0.5% myrcene); Medicago truncatula [Navia-Gine 2009a]
- geranyl diphosphate -> (E)-beta-ocimene + diphosphate (product: products are 98% (E)-beta-ocimene plus 2% (Z)-beta-ocimene); Lotus japonicus [Arimura 2004]
- geranyl diphosphate -> (E)-beta-ocimene + diphosphate (product: products are alpha-thujene and (+)-sabinene); Litsea cubeba [Chang 2011]
- geranyl diphosphate -> (E)-beta-ocimene + diphosphate (product: products of Arabidopsis thaliana TPS10 are 56% beta-myrcene, 20% (E)-beta-ocimene, and less than 5% each of (+)-limonene, (-)-limonene, 2-carene, and tricyclene and an unknown monoterpene); Arabidopsis thaliana [Bohlmann 2000]

Metals and ions:
- Mg2+ (presence of Mn2+ and Mg2+ required); Citrus unshiu [Shimada 2005]
- Mg2+ (required); Jasminum sambac, Cannabis sativa [Bera 2017, Booth 2017]
- Mn2+ (presence of Mn2+ and Mg2+ required); Citrus unshiu [Shimada 2005]

KM:
- 0.0026 mM for (2E,6E)-farnesyl diphosphate (accession Columbia, 30°C, pH not specified in the publication); Arabidopsis thaliana [Huang 2010]
- 0.0067 mM for geranyl diphosphate (accession Columbia, 30°C, pH not specified in the publication); Arabidopsis thaliana [Huang 2010]

kcat:
- 0.0048 s-1 for (2E,6E)-farnesyl diphosphate (accession Columbia, 30°C, pH not specified in the publication); Arabidopsis thaliana [Huang 2010]
- 0.034 s-1 for geranyl diphosphate (accession Columbia, 30°C, pH not specified in the publication); Arabidopsis thaliana [Huang 2010]

kcat/KM:
- 1.82 mM-1 s-1 for (2E,6E)-farnesyl diphosphate (accession Columbia, 30°C, pH not specified in the publication); Arabidopsis thaliana [Huang 2010]
- 5.12 mM-1 s-1 for geranyl diphosphate (accession Columbia, 30°C, pH not specified in the publication); Arabidopsis thaliana [Huang 2010]

Function:
- evolution (the enzyme is a member of the terpene synthase (TPS) superfamily, CsTPSFN TPS-b subfamily); Cannabis sativa [Booth 2017]
- evolution (the taxa closely related to Mimulus lewisii have evolved several diff erent pollination syndromes, including hummingbird pollination and self pollination (autogamy), floral scent variation contributing to species diversification in this clade, E-beta-ocimene emission within this Mimulus clade does only occur in Mimulus lewisii, given the very low E-beta-ocimene emission in vivo, Mimulus parishii has a fully functional ocimene synthase enzyme in vitro, the other taxa do not emit E-beta- ocimene from flowers, overview); Erythranthe lewisii [Peng 2017]
- metabolism (transcriptome analysis of trichomes of the cannabis hemp variety Finola reveal sequences of all stages of terpene biosynthesis. Nine cannabis terpene synthases (CsTPS) are identified in subfamilies TPS-a and TPS-b. Functional characterization identified mono- and sesqui-TPS, whose products collectively comprise most of the terpenes of Finola resin, including major compounds such as beta-myrcene, (E)-beta-ocimene, (-)-limonene, (+)-alpha-pinene, beta-caryophyllene, and alpha-humulene); Cannabis sativa [Booth 2017]
- physiological function (E-beta-ocimene, a monoterpene produced by ocimene synthase (OS) in Mimulus lewisii, is a floral scent important in attracting the species' bumblebee pollinators); Erythranthe lewisii [Peng 2017]
- physiological function (differences in the relative emissions of (E)-beta-ocimene and (E,E)-alpha-farnesene from accession Wassilewskija, a high-(E)-beta-ocimene emitter, and accession Columbia, a trace-(E)-beta-ocimene emitter, are attributed to allelic variation of closely related, tandem-duplicated terpene synthase genes, TPS02 and TPS03. The Wassilewskija genome contains a functional allele of TPS02 but not of TPS03, while the opposite is the case for Columbia. Recombinant proteins of the functional Wassilewskija TPS02 and Columbia TPS03 genes both show (E)-beta-ocimene and (E,E)-alpha-farnesene synthase activities. Differential subcellular compartmentalization of the two enzymes in plastids and the cytosol is responsible for the ecotype-specific differences in (E)-beta-ocimene/(E,E)-alpha-farnesene emission); Arabidopsis thaliana [Huang 2010]
- physiological function (enzyme is involved in the herbivore-induced indirect defense response of spider mite-infested Lotus japonicus via de novo formation and emission (E)-beta-ocimene); Lotus japonicus [Arimura 2004]
- physiological function (floral scent of Jasminum sambac (Oleaceae) includes three major benzenoid esters: benzylacetate, methylbenzoate, and methylsalicylate, and three major terpene compounds viz. (E)-beta-ocimene, linalool and alpha-farnesene, analysis of concentrations and emission rates of benzenoids and terpenoids during the developmental stages of the flowers, overview); Jasminum sambac [Bera 2017]

Expression:
- mRNA is detected first in mature flower buds, and its level increases until it peaks on day 4 after anthesis. Over the next 3 days, mRNA levels decline sharply by 40% and decrease slowly thereafter; Antirrhinum majus [Dudareva 2003]
- only slight variations in monoterpene synthase mRNA levels during the daily light/dark cycle; Antirrhinum majus [Dudareva 2003]
- treatment with 1-aminocyclopropane-1-carboxylic acid does not cause an increase in transcripts; Medicago truncatula [Navia-Gine 2009a]
- treatment with the ethylene precursor, 1-aminocyclopropane-1-carboxylic acid does not cause an increase in transcripts; Medicago truncatula [Navia-Gine 2009b]
- up-regulated (expression is induced in leaves by elicitor and insect treatment); Arabidopsis thaliana [Huang 2010]
- up-regulated (induced in plants infested with two-spotted spider mites (Tetranychus urticae), coinciding with increasing emissions of (E)-beta-ocimene as well as other volatiles, (Z)-3-hexenyl acetate and (E)-4,8-dimethyl-1,3,7-nonatriene, by the infested plants. Mechanical wounding of the leaves or application of alamethicin also induces transiently increased levels of EbOS transcripts in Lotus japonicus. Wounding or alamethicin does not result in elevated release of (E)-beta-ocimene); Lotus japonicus [Arimura 2004]
- up-regulated (transcripts accumulate in leaves in response to exogenous jasmonic acid treatments, lepidopteran herbivory, and lepidopteran oral secretions); Medicago truncatula [Navia-Gine 2009a, Navia-Gine 2009b]
- up-regulated (transcripts are upregulated in response to mechanical wounding and treatment with jasmonic acid, concurrent with induced emission of (E)-beta-ocimene); Arabidopsis thaliana [Faeldt 2003]
- up-regulated (transcripts of LjEbOS are induced in plants infested with two-spotted spider mites, Tetranychus urticae, coinciding with increasing emissions of (E)-beta-ocimene as well as other volatiles, (Z)-3-hexenyl acetate and (E)-4,8-dimethyl-1,3,7-nonatriene, by the infested plants. Mechanical wounding of the leaves or application of alamethicin, a potent fungal elicitor of plant volatile emission, also induces transiently increased levels of transcripts, but not elevated release of (E)-beta-ocimene); Lotus japonicus [Arimura 2004]

Localisation:
- cytosol; Arabidopsis thaliana [Huang 2010]
- plastid (N-terminal sequence indicates the presence of a plastid transit peptide); Lotus japonicus [Arimura 2004]

Source tissue:
- during the life span of Jasminum sambac flower, clear variations in monoterpene emission between the day and night periods are observed for linalool and beta-ocimene that continue to emituntil next morning; Jasminum sambac [Bera 2017]
- no constitutive expression in flowers, stems or roots; Medicago truncatula [Navia-Gine 2009a]
- transcriptome analysis of trichomes of the cannabis hemp variety Finola reveals sequences of all stages of terpene biosynthesis. Major terpene compounds such as beta-myrcene, (E)-beta-ocimene, (-)-limonene, (+)-alpha-pinene, beta-caryophyllene, and alpha-humulene. Transcripts associated with terpene biosynthesis are highly expressed in trichomes compared to non-resin producing tissues. Relative composition of terpene profiles in Cannabis sativa var. Finola pistillate flowers, overview; Cannabis sativa [Booth 2017]
- transcripts of MtEBOS are not detected via RNA blots in stems, flowers, and roots; Medicago truncatula [Navia-Gine 2009b]
- flower; Antirrhinum majus, Erythranthe lewisii, Jasminum sambac [Dudareva 2003, Peng 2017, Bera 2017]
- flower (abundant in flower, amount decreases towards fruit development); Citrus unshiu [Shimada 2005]
- flower (expression occurs constitutively in floral tissues); Arabidopsis thaliana [Huang 2010]
- fruit (abundant in flower, amount decreases towards fruit development); Citrus unshiu [Shimada 2005]
- fruit (developing fruits and mature fruits); Litsea cubeba [Chang 2011]
- leaf; Citrus unshiu [Shimada 2005]
- leaf ((E)-b-ocimene is released from leaves of both undamaged and insect-damaged plants, but at levels two-fold higher in insect-damaged M.edicago truncatula); Medicago truncatula [Navia-Gine 2009b]
- leaf (low constitutive levels of transcripts); Medicago truncatula [Navia-Gine 2009a]
- leaf (male leaves and female leaves); Litsea cubeba [Chang 2011]
- petal; Antirrhinum majus [Dudareva 2003]
- petal (maximum TPS transcript accumulation is observed in flower petals, analysis of JsTPS expression in different developmental stages and in different floral part by semiquantitative RT-PCR. Unopened flower (buds) emit no beta-ocimene or farnesene. Senescence initiated in Jasminnum sambac flower after 24 h of petal opening, while low emission of linalool and beta-ocimene is detected until the abscission of floral tissue. beta-Ocimene is not detected in any other floral tissue except petals with a very lowamount of emission); Jasminum sambac [Bera 2017]
- shoot; Litsea cubeba [Chang 2011]
- trichome (glandular); Cannabis sativa [Booth 2017]

Post-translational modification:
- proteolytic modification (sequence contains a plastid transit peptide); Lotus japonicus [Arimura 2004]

Subunits:
- x * 62000, calculated, x * 63000, SDS-PAGE of recombinant protein; Litsea cubeba [Chang 2011]
- x * 63020, calculated; Arabidopsis thaliana [Faeldt 2003]
- x * 66724, calculated; Antirrhinum majus [Dudareva 2003]
- x * 68800, calculated; Lotus japonicus [Arimura 2004]
- x * 69278, calculated; Arabidopsis thaliana [Bohlmann 2000]
- x * 71200, calculated, x * 71000, SDS-PAGE; Citrus unshiu [Shimada 2005]

Molecular weight:
- 62000 Da (x * 62000, calculated, x * 63000, SDS-PAGE of recombinant protein); Litsea cubeba [Chang 2011]
- 63000 Da (x * 62000, calculated, x * 63000, SDS-PAGE of recombinant protein); Litsea cubeba [Chang 2011]
- 63020 Da (x * 63020, calculated); Arabidopsis thaliana [Faeldt 2003]
- 66724 Da (x * 66724, calculated); Antirrhinum majus [Dudareva 2003]
- 68800 Da (x * 68800, calculated); Lotus japonicus [Arimura 2004]
- 69278 Da (x * 69278, calculated); Arabidopsis thaliana [Bohlmann 2000]
- 71000 Da (x * 71200, calculated, x * 71000, SDS-PAGE); Citrus unshiu [Shimada 2005]
- 71200 Da (x * 71200, calculated, x * 71000, SDS-PAGE); Citrus unshiu [Shimada 2005]

pH optimum:
- 7.5 (assay at); Jasminum sambac [Bera 2017]

Temperature optimum:
- 30 °C (assay at); Jasminum sambac [Bera 2017]

pI:
- 5.8 (calculated); Citrus unshiu [Shimada 2005]
- 6 (calculated); Arabidopsis thaliana [Bohlmann 2000]
- 6.2 (calculated); Antirrhinum majus [Dudareva 2003]
- 6.3 (calculated); Lotus japonicus [Arimura 2004]
- 6.7 (calculated); Arabidopsis thaliana [Faeldt 2003]

Cloning:
- expression in Escherichia coli; Arabidopsis thaliana, Antirrhinum majus, Medicago truncatula, Lotus japonicus, Citrus unshiu [Bohlmann 2000, Dudareva 2003, Navia-Gine 2009a, Arimura 2004, Navia-Gine 2009b, Shimada 2005, Faeldt 2003]
- expression in Nicotiana tabacum; Phaseolus lunatus [Muroi 2011]
- gene CsTPS6FN, sequence comparisons and phylogenetic analysis, RT-PCR expression analysis; Cannabis sativa [Booth 2017]
- gene JsTPS, semi-quantitative RT-PCR expression analysis; Jasminum sambac [Bera 2017]
- gene OS, genotyping and genomic analysis, sequence comparisons, quantitative RT-PCR expression analysis, recombinant overexpression in Escherichia coli strain BL21; Erythranthe lewisii [Peng 2017]

Application:
- agriculture (when lima bean plants that have previously been placed downwind of transgenic tobacco plants that are constitutively overexpressing (E)-beta-ocimene synthase are infested by spider mites in an open-flow tunnel, they are more defensive to spider mites and more attractive to predatory mites, in comparison to the infested plants that have been placed downwind of wild-type tobacco plants. Similarly, when the transgenic tobacco-downwind maize plants are infested with Mythimna separata larvae, this results in reduced larval growth and greater attraction of parasitic wasps Cotesia kariyai. In a greenhouse experiment, lima bean plants placed near the transgenic tobacco plants are more attractive when damaged by spider mites, in comparison to the infested plants that have been placed near the wild-type plants. Volatile organic compounds emitted from infested receiver plants affect their conspecific neighboring plants to prime indirect defenses in response to herbivory); Phaseolus lunatus [Muroi 2011]

Names used:
- ama0a23; Antirrhinum majus [Dudareva 2003]
- CsTPS6FN; Cannabis sativa [Booth 2017]
- CsTPS6PK; Cannabis sativa [Booth 2017]
- EbetaOS; Lotus japonicus [Arimura 2004]
- EBOS; Lotus japonicus, Medicago truncatula [Arimura 2004, Navia-Gine 2009b]
- JsTPS; Jasminum sambac [Bera 2017]
- MTSL4; Citrus unshiu [Shimada 2005]
- myrcene/(E)-beta-ocimene synthase; Arabidopsis thaliana [Bohlmann 2000]
- ocimene synthase; Erythranthe lewisii [Peng 2017]
- TPS; Jasminum sambac [Bera 2017]
- TPS03; Arabidopsis thaliana [Huang 2010, Faeldt 2003]
- TPS10; Arabidopsis thaliana [Bohlmann 2000]
- TPS3; Litsea cubeba [Chang 2011]
- TPS4; Medicago truncatula [Navia-Gine 2009b]

References:
[Bohlmann 2000] Bohlmann, J.; Martin, D.; Oldham, N.J.; Gershenzon, J. Terpenoid secondary metabolism in Arabidopsis thaliana: cDNA cloning, characterization, and functional expression of a myrcene/(E)-beta-ocimene synthase (2000), Arch. Biochem. Biophys., 375, 261-269.
[Dudareva 2003] Dudareva, N.; Martin, D.; Kish, C.M.; Kolosova, N.; Gorenstein, N.; Fäldt, J.; Miller, B.; Bohlmann, J. (E)-beta-Ocimene and myrcene synthase genes of floral scent biosynthesis in snapdragon: function and expression of three terpene synthase genes of a new terpene synthase subfamily (2003), Plant Cell, 15, 1227-1241.
[Navia-Gine 2009a] Navia-Gine, W.G.; Yuan, J.S.; Mauromoustakos, A.; Murphy, J.B.; Chen, F.; Korth, K.L. Medicago truncatula (E)-beta-ocimene synthase is induced by insect herbivory with corresponding increases in emission of volatile ocimene (2009), Plant Physiol. Biochem., 47, 416425.
[Arimura 2004] Arimura, G.; Ozawa, R.; Kugimiya, S.; Takabayashi, J;, Bohlmann, J. Herbivore-induced defense response in a model legume. Two-spotted spider mites induce emission of (E)-beta-ocimene and transcript accumulation of (E)-beta-ocimene synthase in Lotus japonicus (2004), Plant Physiol., 135, 1976-1983.
[Huang 2010] Huang, M.; Abel, C.; Sohrabi, R.; Petri, J.; Haupt, I.; Cosimano, J.; Gershenzon, J.; Tholl, D. Variation of herbivore-induced volatile terpenes among Arabidopsis ecotypes depends on allelic differences and subcellular targeting of two terpene synthases, TPS02 and TPS03 (2010), Plant Physiol., 153, 1293-1310.
[Navia-Gine 2009b] Navia-Gine, W.G.; Yuan, J.S.; Mauromoustakos, A.; Murphy, J.B.; Chen, F.; Korth, K.L. Medicago truncatula (E)-beta-ocimene synthase is induced by insect herbivory with corresponding increases in emission of volatile ocimene (2009), Plant Physiol. Biochem., 47, 416-425.
[Shimada 2005] Shimada, T.; Endo, T.; Fujii, H.; Hara, M.; Omura, M. Isolation and characterization of (E)-beta-ocimene and 1,8 cineole synthases in Citrus unshiu Marc (2005), Plant Sci., 168, 987-995.
[Faeldt 2003] Faeldt, J.; Arimura, G.; Gershenzon, J.; Takabayashi, J.; Bohlmann, J. Functional identification of AtTPS03 as (E)-beta-ocimene synthase: a monoterpene synthase catalyzing jasmonate- and wound-induced volatile formation in Arabidopsis thaliana (2003), Planta, 216, 745-751.
[Chang 2011] Chang, Y.; Chu, F. Molecular cloning and characterization of monoterpene synthases from Litsea cubeba (Lour.) Persoon (2011), Tree Genet. Genomes, 7, 835-844.
[Muroi 2011] Muroi, A.; Ramadan, A.; Nishihara, M.; Yamamoto, M.; Ozawa, R.; Takabayashi, J.; Arimura, G. The composite effect of transgenic plant volatiles for acquired immunity to herbivory caused by inter-plant communications (2011), PLoS ONE, 6, e24594.
[Peng 2017] Peng, F.; Byers, K.; Bradshaw, H.J. Less is more Independent loss-of-function ocimene synthase alleles parallel pollination syndrome diversification in monkeyflowers (Mimulus) (2017), Am. J. Bot., 104, 1055-1059 .
[Bera 2017] Bera, P.; Mukherjee, C.; Mitra, A. Enzymatic production and emission of floral scent volatiles in Jasminum sambac (2017), Plant Sci., 256, 25-38 .
[Booth 2017] Booth, J.; Page, J.; Bohlmann, J. Terpene synthases from Cannabis sativa (2017), PLoS ONE, 12, e0173911 .